Hip1r (MGI:MGI:1352504)
Organism: Mus musculus
Type: Gene Ontology causal activity model

Annotated activities:
- Hip1r has actin binding [direct assay: PMID 10613908]
- Hip1r acts causally upstream of or within receptor-mediated endocytosis [direct assay: PMID 10613908]
Other statements:
- Hip1r (located in clathrin-coated pit) [direct assay: PMID 10613908]
- Hip1r (located in cytoskeleton) [direct assay: PMID 10613908]